lac dye
Mus musculus, Comparative Toxicogenomics Database, MeSH C009765

Interactions in context:
- lac dye inhibits the reaction [Dietary Fats results in decreased phosphorylation of AKT1 protein] (PMID 36828244)
- lac dye inhibits the reaction [Dietary Fats results in decreased expression of EZH2 mRNA] (PMID 36828244)
- lac dye inhibits the reaction [Dietary Fats results in increased expression of and results in decreased phosphorylation of FOXO1 protein] (PMID 36828244)
- lac dye inhibits the reaction [Dietary Fats results in increased expression of FOXO1 mRNA] (PMID 36828244)
- lac dye inhibits the reaction [Dietary Fats results in increased expression of G6PC1 mRNA] (PMID 36828244)
- lac dye inhibits the reaction [Dietary Fats results in increased expression of GPT protein] (PMID 36828244)
- lac dye inhibits the reaction [Dietary Fats results in decreased phosphorylation of GSK3B protein] (PMID 36828244)
- lac dye inhibits the reaction [Dietary Fats results in increased expression of IL1B mRNA] (PMID 36828244)
- lac dye inhibits the reaction [Dietary Fats results in increased expression of IL6 mRNA] (PMID 36828244)
- lac dye inhibits the reaction [Dietary Fats results in increased expression of INS1 protein] (PMID 36828244)
- lac dye inhibits the reaction [Dietary Fats results in increased phosphorylation of MAPK1 protein] (PMID 36828244)
- lac dye inhibits the reaction [Dietary Fats results in increased phosphorylation of MAPK3 protein] (PMID 36828244)
- lac dye inhibits the reaction [Dietary Fats results in increased expression of PCK1 mRNA] (PMID 36828244)
- lac dye inhibits the reaction [Dietary Fats results in increased phosphorylation of RELA protein] (PMID 36828244)
- lac dye inhibits the reaction [Dietary Fats results in increased expression of TNF mRNA] (PMID 36828244)

Effects on cell and tissue processes:
- lac dye inhibits the reaction [[Dietary Fats affects cholesterol metabolic process] which results in increased abundance of Cholesterol], in Plasma (PMID 36828244)
- lac dye inhibits the reaction [Dietary Fats results in increased collagen fibril organization], in Liver (PMID 36828244)
- lac dye inhibits the reaction [[Dietary Fats results in increased detection of oxidative stress] which results in decreased abundance of Glutathione], in Liver (PMID 36828244)
- lac dye inhibits the reaction [[Dietary Fats results in increased detection of oxidative stress] which results in increased abundance of Malondialdehyde], in Liver (PMID 36828244)
- lac dye inhibits the reaction [Dietary Fats results in decreased histone H3-K27 trimethylation], in Liver (PMID 36828244)
- lac dye inhibits the reaction [Dietary Fats results in increased histone H3-K36 dimethylation], in Liver (PMID 36828244)
- lac dye inhibits the reaction [[Dietary Fats affects triglyceride metabolic process] which results in increased abundance of Triglycerides], in Plasma (PMID 36828244)
- lac dye inhibits the reaction [[Dietary Fats affects triglyceride metabolic process] which results in increased abundance of Triglycerides], in Liver (PMID 36828244)
- lac dye inhibits the reaction [Dietary Fats results in increased white fat cell proliferation], in Epididymis, Adipose Tissue, White (PMID 36828244)
